Organism: Aeropyrum pernix (strain ATCC 700893 / DSM 11879 / JCM 9820 / NBRC 100138 / K1)

Member: 3-phosphoshikimate 1-carboxyvinyltransferase, gene aroA (APE_0569), UniProt Q9YEK9, EC 2.5.1.19
  3-phosphoshikimate + phosphoenolpyruvate => 5-O-(1-carboxyvinyl)-3-phosphoshikimate + phosphate [RHEA:21256]
  Location: Cytoplasm
  Function: Catalyzes the transfer of the enolpyruvyl moiety of phosphoenolpyruvate (PEP) to the 5-hydroxyl of shikimate-3-phosphate (S3P) to produce enolpyruvyl shikimate-3-phosphate and inorganic phosphate.
  Evidence for the pathway: by sequence model

Sub-pathway: chorismate from D-erythrose 4-phosphate and phosphoenolpyruvate
Step 2 of 7: 3-dehydroquinate synthase, gene aroB (APE_0579), UniProt Q9YEJ9, EC 4.2.3.4
  7-phospho-2-dehydro-3-deoxy-D-arabino-heptonate = 3-dehydroquinate + phosphate [RHEA:21968]
  Cofactors: NAD(+), Co(2+), Zn(2+)
  Location: Cytoplasm
  Function: Catalyzes the conversion of 3-deoxy-D-arabino-heptulosonate 7-phosphate (DAHP) to dehydroquinate (DHQ).
  Evidence for the pathway: by similarity
Step 3 of 7: 3-dehydroquinate dehydratase, gene aroD (APE_0577), UniProt Q9YEK1, EC 4.2.1.10
  3-dehydroquinate = 3-dehydroshikimate + H2O [RHEA:21096]
  Function: Involved in the third step of the chorismate pathway, which leads to the biosynthesis of aromatic amino acids. Catalyzes the cis-dehydration of 3-dehydroquinate (DHQ) and introduces the first double bond of the aromatic ring to yield 3-dehydroshikimate.
  Evidence for the pathway: by sequence model
Step 4 of 7: Shikimate dehydrogenase (NADP(+)), gene aroE (APE_0574.1), UniProt Q9YEK4, EC 1.1.1.25
  shikimate + NADP(+) = 3-dehydroshikimate + NADPH + H(+) [RHEA:17737]
  Function: Involved in the biosynthesis of the chorismate, which leads to the biosynthesis of aromatic amino acids. Catalyzes the reversible NADPH linked reduction of 3-dehydroshikimate (DHSA) to yield shikimate (SA).
  Evidence for the pathway: by sequence model
Step 5 of 7: Shikimate kinase, gene aroK (APE_0572), UniProt Q9YEK6, EC 2.7.1.71
  shikimate + ATP = 3-phosphoshikimate + ADP + H(+) [RHEA:13121]
  Location: Cytoplasm
Step 7 of 7: Chorismate synthase, gene aroC (APE_0564), UniProt Q9YEL4, EC 4.2.3.5
  5-O-(1-carboxyvinyl)-3-phosphoshikimate = chorismate + phosphate [RHEA:21020]
  Cofactors: FMNH2
  Function: Catalyzes the anti-1,4-elimination of the C-3 phosphate and the C-6 proR hydrogen from 5-enolpyruvylshikimate-3-phosphate (EPSP) to yield chorismate, which is the branch point compound that serves as the starting substrate for the three terminal pathways of aromatic amino acid biosynthesis. This reaction introduces a second double bond into the aromatic ring system.
  Evidence for the pathway: by sequence model

Pathway: chorismate biosynthesis (metabolic intermediate biosynthesis) in Aeropyrum pernix (strain ATCC 700893 / DSM 11879 / JCM 9820 / NBRC 100138 / K1).
